Drug: Aletekitug (USAN/INN)
KEGG drug D13196

## Properties
- Formula: C6532H10104O2058N1720S46
- Exact mass: 147040.6010
- Mol weight: 147131.48
- Type: Peptide
- Sequence: (Heavy chain) QVQLVQSGAE VKKPGASVKV SCKVSGEIST GYYFHWVRQA PGKGLEWMGR IDPEDDSTKY AERFKDRVTM TEDTSTDTAY MELSSLRSED TAVYYCTTWR IYRDSSGRPF YVMDAWGQGT LVTVSSASTK GPSVFPLAPS SKSTSGGTAA LGCLVKDYFP EPVTVSWNSG ALTSGVHTFP AVLQSSGLYS LSSVVTVPSS SLGTQTYICN VNHKPSNTKV DKKVEPKSCD KTHTCPPCPA PELLGGPSVF LFPPKPKDTL MISRTPEVTC VVVDVSHEDP EVKFNWYVDG VEVHNAKTKP REEQYNSTYR VVSVLTVLHQ DWLNGKEYKC KVSNKALPAP IEKTISKAKG QPREPQVYTL PPSRDELTKN QVSLTCLVKG FYPSDIAVEW ESNGQPENNY KTTPPVLDSD GSFFLYSKLT VDKSRWQQGN VFSCSVMHEA LHNHYTQKSL SLSPGK (Light chain) DIQMTQSPSS VSASVGDRVT ITCLASEDIY TYLTWYQQKP GKAPKLLIYG ANKLQDGVPS RFSGSGSGTD YTLTISSLQP EDFATYYCLQ GSKFPLTFGQ GTKLEIKRTV AAPSVFIFPP SDEQLKSGTA SVVCLLNNFY PREAKVQWKV DNALQSGNSQ ESVTEQDSKD STYSLSSTLT LSKADYEKHK VYACEVTHQG LSSPVTKSFN RGEC (Disulfide bridge: H22-H96, H153-H209, H229-L214, H235-H'235, H238-H'238, H270-H330, H376-H434, H'22-H'96, H'153-H'209, H'229-L'214, H'270-H'330, H'376-H'434, L23-L88, L134-L194, L'23-L'88, L'134-L'194)

## Efficacy
- Anti-inflammatory

## Targets
- IL18

## Pathways of the targets
- Cytokine-cytokine receptor interaction (hsa04060)
- NOD-like receptor signaling pathway (hsa04621)
- Cytosolic DNA-sensing pathway (hsa04623)

## Classification
- Target-based classification of drugs > Signaling molecules and receptors > Cytokines > Interleukins > IL18

## Comment
- Treatment of atopic dermatitis

## Cross-references
- CAS: 2923284-67-5
- PubChem: 520621157
